Type: protein
Organism: Homo sapiens

Targets:
1. [this protein] up-regulates the activity of GNA14 by binding. PMID 31160049
2. [this protein] up-regulates the activity of GNA15 by binding. PMID 37742189
3. [this protein] up-regulates the activity of GNAL by binding. PMID 31160049
4. [this protein] up-regulates the activity of GNAQ by binding. PMID 31160049, PMID 37742189
5. [this protein] up-regulates the activity of GNAS by binding. PMID 31160049

Regulator: ADRA1D
Identifier: P25100
Protein name: Alpha-1D adrenergic receptor